spinal.cord
Organism: Homo sapiens
Source: TFcensus, tissue

Members (26):
1. ARNT2, ASCL1, BHLHE41, CAMTA1, HEY1, HOXB2, HOXB7, HOXC6, NKX2-2, OLIG2, SALL1, SALL2, SMAD2, SOX10, SOX9, ST18, TCFL5, THRA, TSC22D4, ZEB2, ZIC1, ZNF365, ZNF423, ZNF451, ZNF532, ZNF536